Pathway figure: Constellation of cholesterol-dependent processes associated with SARS-CoV-2 infection
Paper: The constellation of cholesterol-dependent processes associated with SARS-CoV-2 infection. Francisco J. Barrantes. Prog Lipid Res. 2022 Jul;87:101166-101166. PMC9059347, F1
Automatic matches of the figure's words to Homo sapiens gene names (unchecked): ACAT1, LDLR, SCAP

Caption: Endogenous cholesterol synthesis and monitoring of cellular cholesterol levels. When the amount of accessible cholesterol in the plasma membrane exceeds a threshold level, the excess cholesterol is moved to the endoplasmic reticulum (ER) via a non-vesicular mechanism mediated by the Aster/GRAMD1 family of sterol transporters. The sterol regulatory element-binding protein 2 (SREBP2) is the main regulator of the cholesterol biosynthesis. SREBP2 is proteolytically activated at the Golgi, releasing the N-term transcription factor domain that translocates to the nucleus. Upon migration into the nucleus (long purple arrow), SREBP2 transactivates target genes via the binding of the sterol regulatory elements (SRE) to the gene promoters. In the ER, cholesterol regulates the SREBP2 pathway and undergoes esterification. SCAP and INSIG are sterol-sensing proteins that monitor cholesterol and oxysterol levels in the ER, respectively. When INSIG binds SCAP, the complex retains SREBP2 in the ER. If the SREBP-activating protein (SCAP) is not bound to INSIG, the SCAP-SREBP2 is exported to the Golgi complex (long red arrow). Fluctuations of <5% in cholesterol levels in the ER suffice to trigger SREBBP2 cleavage (short red arrow). Phosphatidylserine is a serine phospholipid present in the inner leaflet of the plasma membrane that is also recognized by the GRAM domain of Aster/GRAMD1 proteins and modulates cholesterol transport from the PM to the ER.
